Apazone
Homo sapiens, Comparative Toxicogenomics Database, MeSH D001032

Apazone results in increased activity of protein:
- NR1I2 (PMID 25455453)
